Pathway figure: Inflammation, Fibrosis and Cancer: Mechanisms, Therapeutic Options and Challenges
Paper: Inflammation, Fibrosis and Cancer: Mechanisms, Therapeutic Options and Challenges. Bocheng Wu, et al. Cancers (Basel). 2022 Feb;14(3):552. PMC8833582, F5
Text mining of the figure suggests these Homo sapiens genes: SMAD7, SMURF2, SMAD4, TGFBR1, SMAD2, SMAD3, TRAF6, STAT3, JAK2

Caption: TGF-β pathway in cancer and inflammation [].
